chong-myung-tang
Mus musculus, Comparative Toxicogenomics Database, MeSH C555710

Chong-myung-tang results in increased activity of protein:
- Chat (PMID 20673844)

Interactions in context:
- chong-myung-tang inhibits the reaction [Scopolamine results in increased activity of ACHE protein] (PMID 20673844)
- chong-myung-tang inhibits the reaction [Scopolamine results in decreased activity of CAT protein] (PMID 20673844)
